Resveratrol (part 30 of 38)
Homo sapiens, Comparative Toxicogenomics Database, MeSH D000077185

- Erlotinib Hydrochloride promotes the reaction [Resveratrol results in increased expression of TP53 protein] (PMID 25895606)
- Hydrogen Peroxide promotes the reaction [Resveratrol results in increased phosphorylation of TP53 protein] (PMID 24933654)
- midostaurin affects the reaction [Resveratrol results in increased phosphorylation of and results in increased activity of and results in increased localization of TP53 protein] (PMID 15542774)
- MRK 003 inhibits the reaction [Resveratrol results in increased expression of TP53] (PMID 21743969)
- N-(2-cyclohexyloxy-4-nitrophenyl)methanesulfonamide inhibits the reaction [Resveratrol results in increased expression of TP53 mRNA] (PMID 29242151)
- N-(2-cyclohexyloxy-4-nitrophenyl)methanesulfonamide inhibits the reaction [Resveratrol results in increased phosphorylation of TP53 protein] (PMID 16928824, 29242151)
- pifithrin inhibits the reaction [Resveratrol results in increased expression of and results in increased phosphorylation of TP53 protein] (PMID 11889192)
- pifithrin inhibits the reaction [Resveratrol results in increased phosphorylation of TP53 protein] (PMID 16814113)
- pifithrin inhibits the reaction [TP53 protein results in increased susceptibility to Resveratrol] (PMID 23152798)
- [Raloxifene Hydrochloride co-treated with Resveratrol] results in increased expression of TP53 mRNA (PMID 29705353)
- [Resveratrol co-treated with AICA ribonucleotide] inhibits the reaction [Glucose results in increased expression of TP53 protein] (PMID 26188290)
- [Resveratrol co-treated with Clofarabine] affects the localization of TP53 protein modified form (PMID 24239893)
- [Resveratrol co-treated with Clofarabine] results in increased expression of and results in increased activity of TP53 protein modified form (PMID 24239893)
- Resveratrol inhibits the reaction [cudraflavone B results in increased expression of TP53 protein] (PMID 23881456)
- Resveratrol inhibits the reaction [Glucose affects the localization of TP53 protein] (PMID 24218232)
- Resveratrol inhibits the reaction [Glucose results in increased acetylation of TP53 protein] (PMID 20068143)
- Resveratrol inhibits the reaction [Glucose results in increased expression of TP53 mRNA] (PMID 27049278)
- Resveratrol inhibits the reaction [Glucose results in increased expression of TP53 protein] (PMID 26188290)
- Resveratrol inhibits the reaction [Hydrogen Peroxide results in increased expression of TP53 mRNA] (PMID 27049278)
- Resveratrol inhibits the reaction [Hydrogen Peroxide results in increased expression of TP53 protein] (PMID 23859249)
- Resveratrol inhibits the reaction [Palmitates results in increased acetylation of TP53 protein] (PMID 20068143)
- Resveratrol inhibits the reaction [Rotenone results in increased expression of TP53 mRNA] (PMID 25991017)
- Resveratrol inhibits the reaction [Rotenone results in increased expression of TP53 protein] (PMID 25991017)
- Resveratrol inhibits the reaction [Rotenone results in increased expression of TP53 protein modified form] (PMID 25991017)
- Resveratrol promotes the reaction [Bleomycin results in increased phosphorylation of TP53 protein] (PMID 24933654)
- Resveratrol promotes the reaction [Capsaicin results in increased expression of TP53 protein] (PMID 19846903)
- Resveratrol promotes the reaction [Ceramides results in increased phosphorylation of TP53 protein] (PMID 23495037)
- Resveratrol promotes the reaction [Erlotinib Hydrochloride results in increased expression of TP53 protein] (PMID 25895606)
- Resveratrol promotes the reaction [Hydrogen Peroxide results in increased phosphorylation of TP53 protein] (PMID 24933654)
- Resveratrol results in increased acetylation of and results in increased activity of TP53 protein (PMID 19810103)
- Resveratrol results in increased acetylation of and results in increased phosphorylation of TP53 protein (PMID 25533949)
- Resveratrol results in increased activity of and results in increased acetylation of TP53 protein (PMID 24603648)
- Resveratrol results in increased expression of and results in increased phosphorylation of and results in increased activity of TP53 protein (PMID 12131363)
- Resveratrol results in increased expression of and results in increased phosphorylation of TP53 protein (PMID 11889192, 19559722)
- Resveratrol results in increased phosphorylation of and results in increased activity of and results in increased localization of TP53 protein (PMID 15542774)
- Resveratrol results in increased phosphorylation of and results in increased activity of TP53 protein (PMID 17534123, 17868649, 18446786)
- Staurosporine promotes the reaction [Resveratrol results in increased phosphorylation of and results in increased activity of and results in increased localization of TP53 protein] (PMID 15542774)
- Tetradecanoylphorbol Acetate inhibits the reaction [Resveratrol results in increased phosphorylation of and results in increased activity of and affects the localization of TP53 protein] (PMID 15542774)
- TP53 affects the susceptibility to Resveratrol (PMID 18497562, 19846903)
- TP53 protein affects the susceptibility to [Resveratrol co-treated with Clofarabine] (PMID 24239893)
- TP53 protein results in increased susceptibility to Resveratrol (PMID 11889192, 16518869, 23152798)
- Vorinostat promotes the reaction [Resveratrol results in increased acetylation of TP53 protein] (PMID 19810103)
- Wortmannin inhibits the reaction [Resveratrol results in increased phosphorylation of TP53 protein] (PMID 17534123)
- YARS1 protein affects the reaction [Resveratrol results in increased acetylation of TP53 protein] (PMID 25533949)
- [Plant Extracts co-treated with Resveratrol] results in increased expression of TP53BP2 mRNA (PMID 23557933)
- [Plant Extracts co-treated with Resveratrol] results in decreased expression of TP53I11 mRNA (PMID 23557933)
- [Coumestrol co-treated with Resveratrol] results in decreased expression of TP53INP1 mRNA (PMID 19167446)
- [Plant Extracts co-treated with Resveratrol] results in decreased expression of TP53TG5 mRNA (PMID 23557933)
- [Plant Extracts co-treated with Resveratrol] results in decreased expression of TP73 mRNA (PMID 23557933)
- [Coumestrol co-treated with Resveratrol] results in increased expression of TPD52L1 mRNA (PMID 19167446)
- [Plant Extracts co-treated with Resveratrol] results in increased expression of TPMT mRNA (PMID 23557933)
- [Plant Extracts co-treated with Resveratrol] results in decreased expression of TPPP mRNA (PMID 23557933)
- [Plant Extracts co-treated with Resveratrol] results in decreased expression of TPPP2 mRNA (PMID 23557933)
- [Coumestrol co-treated with Resveratrol] results in decreased expression of TPRG1L mRNA (PMID 19167446)
- [Plant Extracts co-treated with Resveratrol] results in increased expression of TPRG1L mRNA (PMID 23557933)
- [Plant Extracts co-treated with Resveratrol] results in increased expression of TPRKB mRNA (PMID 23557933)
- [Plant Extracts co-treated with Resveratrol] results in decreased expression of TPRN mRNA (PMID 23557933)
- [Plant Extracts co-treated with Resveratrol] results in decreased expression of TPRXL mRNA (PMID 23557933)
- [Plant Extracts co-treated with Resveratrol] results in decreased expression of TPSAB1 mRNA (PMID 23557933)
- [Plant Extracts co-treated with Resveratrol] results in decreased expression of TPSG1 mRNA (PMID 23557933)
- [Coumestrol co-treated with Resveratrol] results in decreased expression of TPTE mRNA (PMID 19167446)
- [Coumestrol co-treated with Resveratrol] results in increased expression of TPX2 mRNA (PMID 19167446)
- [Plant Extracts co-treated with Resveratrol] results in increased expression of TRADD mRNA (PMID 23557933)
- [Plant Extracts co-treated with Resveratrol] results in increased expression of TRAF3 mRNA (PMID 23557933)
- [Plant Extracts co-treated with Resveratrol] results in decreased expression of TRAM1L1 mRNA (PMID 23557933)
- [Plant Extracts co-treated with Resveratrol] results in increased expression of TRAM1L1 mRNA (PMID 23557933)
- [Plant Extracts co-treated with Resveratrol] results in increased expression of TRAP1 mRNA (PMID 23557933)
- [Plant Extracts co-treated with Resveratrol] results in decreased expression of TRAPPC1 mRNA (PMID 23557933)
- [Plant Extracts co-treated with Resveratrol] results in increased expression of TRAPPC13 mRNA (PMID 23557933)
- [Plant Extracts co-treated with Resveratrol] results in increased expression of TRAPPC3 mRNA (PMID 23557933)
- [Plant Extracts co-treated with Resveratrol] results in increased expression of TRAPPC4 mRNA (PMID 23557933)
- [Lipopolysaccharides co-treated with Resveratrol] results in increased expression of TRAPPC6A mRNA (PMID 26667767)
- [Plant Extracts co-treated with Resveratrol] results in increased expression of TRAPPC6B mRNA (PMID 23557933)
- [Plant Extracts co-treated with Resveratrol] results in increased expression of TRAPPC8 mRNA (PMID 23557933)
- [Plant Extracts co-treated with Resveratrol] results in decreased expression of TRDN mRNA (PMID 23557933)
- [Coumestrol co-treated with Resveratrol] results in decreased expression of TRERF1 mRNA (PMID 19167446)
- [Plant Extracts co-treated with Resveratrol] results in decreased expression of TREX2 mRNA (PMID 23557933)
- [Plant Extracts co-treated with Resveratrol] results in decreased expression of TRH mRNA (PMID 23557933)
- [Plant Extracts co-treated with Resveratrol] results in increased expression of TRIM13 mRNA (PMID 23557933)
- [Plant Extracts co-treated with Resveratrol] results in increased expression of TRIM14 mRNA (PMID 23557933)
- [Plant Extracts co-treated with Resveratrol] results in decreased expression of TRIM15 mRNA (PMID 23557933)
- [Plant Extracts co-treated with Resveratrol] results in decreased expression of TRIM17 mRNA (PMID 23557933)
- [Plant Extracts co-treated with Resveratrol] results in increased expression of TRIM27 mRNA (PMID 23557933)
- 2-morpholin-4-yl-6-thianthren-1-yl-pyran-4-one inhibits the reaction [Resveratrol promotes the reaction [Hydrogen Peroxide results in increased phosphorylation of TRIM28 protein]] (PMID 24933654)
- Acetylcysteine inhibits the reaction [Resveratrol results in increased phosphorylation of TRIM28 protein] (PMID 24933654)
- Resveratrol promotes the reaction [Hydrogen Peroxide results in increased phosphorylation of TRIM28 protein] (PMID 24933654)
- [Plant Extracts co-treated with Resveratrol] results in decreased expression of TRIM31 mRNA (PMID 23557933)
- [Plant Extracts co-treated with Resveratrol] results in increased expression of TRIM33 mRNA (PMID 23557933)
- [Plant Extracts co-treated with Resveratrol] results in increased expression of TRIM38 mRNA (PMID 23557933)
- [Plant Extracts co-treated with Resveratrol] results in decreased expression of TRIM45 mRNA (PMID 23557933)
- [Plant Extracts co-treated with Resveratrol] results in decreased expression of TRIM47 mRNA (PMID 23557933)
- [Plant Extracts co-treated with Resveratrol] results in increased expression of TRIM5 mRNA (PMID 23557933)
- [Coumestrol co-treated with Resveratrol] results in increased expression of TRIM59 mRNA (PMID 19167446)
- [Plant Extracts co-treated with Resveratrol] results in decreased expression of TRIM60 mRNA (PMID 23557933)
- [Plant Extracts co-treated with Resveratrol] results in decreased expression of TRIM62 mRNA (PMID 23557933)
- [Plant Extracts co-treated with Resveratrol] results in decreased expression of TRIM67 mRNA (PMID 23557933)
- [Plant Extracts co-treated with Resveratrol] results in decreased expression of TRIM71 mRNA (PMID 23557933)
- [Plant Extracts co-treated with Resveratrol] results in decreased expression of TRIM72 mRNA (PMID 23557933)
- [Plant Extracts co-treated with Resveratrol] results in decreased expression of TRIM9 mRNA (PMID 23557933)
- [Plant Extracts co-treated with Resveratrol] results in decreased expression of TRIP11 mRNA (PMID 23557933)
- [Plant Extracts co-treated with Resveratrol] results in increased expression of TRIP11 mRNA (PMID 23557933)
- [Plant Extracts co-treated with Resveratrol] results in increased expression of TRIP12 mRNA (PMID 23557933)
- [Coumestrol co-treated with Resveratrol] results in increased expression of TRIP13 mRNA (PMID 19167446)
- [Plant Extracts co-treated with Resveratrol] results in increased expression of TRIT1 mRNA (PMID 23557933)
- [Plant Extracts co-treated with Resveratrol] results in increased expression of TRMT1 mRNA (PMID 23557933)
- [Plant Extracts co-treated with Resveratrol] results in increased expression of TRMT10A mRNA (PMID 23557933)
- [Plant Extracts co-treated with Resveratrol] results in increased expression of TRMT10B mRNA (PMID 23557933)
- [Plant Extracts co-treated with Resveratrol] results in increased expression of TRMT11 mRNA (PMID 23557933)
- [Coumestrol co-treated with Resveratrol] results in increased expression of TRMT6 mRNA (PMID 19167446)
- [Plant Extracts co-treated with Resveratrol] results in increased expression of TRMT6 mRNA (PMID 23557933)
- [Plant Extracts co-treated with Resveratrol] results in increased expression of TRMT61B mRNA (PMID 23557933)
- [Plant Extracts co-treated with Resveratrol] results in decreased expression of TRNP1 mRNA (PMID 23557933)
- [Plant Extracts co-treated with Resveratrol] results in increased expression of TRNT1 mRNA (PMID 23557933)
- [Coumestrol co-treated with Resveratrol] results in increased expression of TROAP mRNA (PMID 19167446)
- 2-aminoethoxydiphenyl borate promotes the reaction [Resveratrol inhibits the reaction [Gadolinium promotes the reaction [TRPC5 protein results in increased transport of Calcium]]] (PMID 21127073)
- Calcium promotes the reaction [Resveratrol inhibits the reaction [Gadolinium promotes the reaction [TRPC5 protein results in increased transport of Calcium]]] (PMID 21127073)
- Resveratrol inhibits the reaction [Carbachol promotes the reaction [TRPC5 protein results in increased transport of Calcium]] (PMID 21127073)
- Resveratrol inhibits the reaction [Gadolinium promotes the reaction [TRPC5 protein results in increased transport of Calcium]] (PMID 21127073)
- Resveratrol inhibits the reaction [Hydrogen Peroxide promotes the reaction [TRPC5 protein results in increased transport of Calcium]] (PMID 21127073)
- Resveratrol inhibits the reaction [Lysophosphatidylcholines promotes the reaction [TRPC5 protein results in increased transport of Calcium]] (PMID 21127073)
- Resveratrol inhibits the reaction [TRPC5 protein results in increased transport of Calcium] (PMID 21127073)
- Resveratrol promotes the reaction [Ascorbic Acid inhibits the reaction [Gadolinium promotes the reaction [TRPC5 protein results in increased transport of Calcium]]] (PMID 21127073)
- [Plant Extracts co-treated with Resveratrol] results in decreased expression of TRPM1 mRNA (PMID 23557933)
- [Plant Extracts co-treated with Resveratrol] results in decreased expression of TRPM4 mRNA (PMID 23557933)
- [Plant Extracts co-treated with Resveratrol] results in decreased expression of TRPV5 mRNA (PMID 23557933)
- [Plant Extracts co-treated with Resveratrol] results in decreased expression of TRPV6 mRNA (PMID 23557933)
- [Coumestrol co-treated with Resveratrol] results in decreased expression of TSC22D3 mRNA (PMID 19167446)
- [Plant Extracts co-treated with Resveratrol] results in decreased expression of TSC22D4 mRNA (PMID 23557933)
- Resveratrol inhibits the reaction [[TSHB protein results in increased activity of TSHR protein] which results in increased abundance of Cyclic AMP] (PMID 19766106)
- [Plant Extracts co-treated with Resveratrol] results in increased expression of TSN mRNA (PMID 23557933)
- [Coumestrol co-treated with Resveratrol] results in decreased expression of TSPAN1 mRNA (PMID 19167446)
- [Plant Extracts co-treated with Resveratrol] results in increased expression of TSPAN3 mRNA (PMID 23557933)
- [Coumestrol co-treated with Resveratrol] results in decreased expression of TSPAN31 mRNA (PMID 19167446)
- [Plant Extracts co-treated with Resveratrol] results in decreased expression of TSPO2 mRNA (PMID 23557933)
- [Plant Extracts co-treated with Resveratrol] results in increased expression of TSPYL2 mRNA (PMID 23557933)
- [Plant Extracts co-treated with Resveratrol] results in increased expression of TSR1 mRNA (PMID 23557933)
- [Plant Extracts co-treated with Resveratrol] results in increased expression of TSR2 mRNA (PMID 23557933)
- [Lipopolysaccharides co-treated with Resveratrol] results in increased expression of TSTD1 mRNA (PMID 26667767)
- [Plant Extracts co-treated with Resveratrol] results in increased expression of TSTD2 mRNA (PMID 23557933)
- [Plant Extracts co-treated with Resveratrol] results in increased expression of TTC19 mRNA (PMID 23557933)
- [Plant Extracts co-treated with Resveratrol] results in increased expression of TTC3 mRNA (PMID 23557933)
- [Plant Extracts co-treated with Resveratrol] results in increased expression of TTC35 mRNA (PMID 23557933)
- [Plant Extracts co-treated with Resveratrol] results in increased expression of TTC5 mRNA (PMID 23557933)
- [Coumestrol co-treated with Resveratrol] results in decreased expression of TTC9 mRNA (PMID 19167446)
- [Plant Extracts co-treated with Resveratrol] results in increased expression of TTF1 mRNA (PMID 23557933)
- [Coumestrol co-treated with Resveratrol] results in increased expression of TTF2 mRNA (PMID 19167446)
- [Coumestrol co-treated with Resveratrol] results in increased expression of TTK mRNA (PMID 19167446)
- [Plant Extracts co-treated with Resveratrol] results in decreased expression of TTLL10 mRNA (PMID 23557933)
- [Plant Extracts co-treated with Resveratrol] results in increased expression of TTPAL mRNA (PMID 23557933)
- [Plant Extracts co-treated with Resveratrol] results in decreased expression of TTR mRNA (PMID 23557933)
- [Plant Extracts co-treated with Resveratrol] results in decreased expression of TTTY13 mRNA (PMID 23557933)
- [Plant Extracts co-treated with Resveratrol] results in decreased expression of TTTY14 mRNA (PMID 23557933)
- [Plant Extracts co-treated with Resveratrol] results in increased expression of TTTY14 mRNA (PMID 23557933)
- [Plant Extracts co-treated with Resveratrol] results in decreased expression of TUBB4A mRNA (PMID 23557933)
- [Plant Extracts co-treated with Resveratrol] results in decreased expression of TUBB7P mRNA (PMID 23557933)
- [Coumestrol co-treated with Resveratrol] results in increased expression of TUBG1 mRNA (PMID 19167446)
- [Plant Extracts co-treated with Resveratrol] results in increased expression of TUBGCP2 mRNA (PMID 23557933)
- [Plant Extracts co-treated with Resveratrol] results in increased expression of TUBGCP3 mRNA (PMID 23557933)
- [Coumestrol co-treated with Resveratrol] results in increased expression of TUBGCP4 mRNA (PMID 19167446)
- [Plant Extracts co-treated with Resveratrol] results in increased expression of TUBGCP4 mRNA (PMID 23557933)
- [Plant Extracts co-treated with Resveratrol] results in increased expression of TUFM mRNA (PMID 23557933)
- [Plant Extracts co-treated with Resveratrol] results in increased expression of TUT7 mRNA (PMID 23557933)
- [Plant Extracts co-treated with Resveratrol] results in increased expression of TVP23C mRNA (PMID 23557933)
- [Plant Extracts co-treated with Resveratrol] results in increased expression of TWNK mRNA (PMID 23557933)
- [Plant Extracts co-treated with Resveratrol] results in increased expression of TXLNA mRNA (PMID 23557933)
- [Plant Extracts co-treated with Resveratrol] results in decreased expression of TXNDC11 mRNA (PMID 23557933)
- [Plant Extracts co-treated with Resveratrol] results in increased expression of TXNDC12 mRNA (PMID 23557933)
- [Plant Extracts co-treated with Resveratrol] results in increased expression of TXNRD1 mRNA (PMID 23557933)
- [Coumestrol co-treated with Resveratrol] results in increased expression of TYMS mRNA (PMID 19167446)
- [Plant Extracts co-treated with Resveratrol] results in decreased expression of TYMS mRNA (PMID 23557933)
- [Plant Extracts co-treated with Resveratrol] results in decreased expression of TYR mRNA (PMID 23557933)
- [Resveratrol co-treated with Colforsin] results in decreased activity of TYR protein (PMID 17460731)
- [Plant Extracts co-treated with Resveratrol] results in increased expression of TYW2 mRNA (PMID 23557933)
- [Plant Extracts co-treated with Resveratrol] results in increased expression of TYW3 mRNA (PMID 23557933)
- [Plant Extracts co-treated with Resveratrol] results in decreased expression of U2AF2 mRNA (PMID 23557933)
- [Plant Extracts co-treated with Resveratrol] results in increased expression of U2AF2 mRNA (PMID 23557933)
- [Plant Extracts co-treated with Resveratrol] results in increased expression of UBA3 mRNA (PMID 23557933)
- [Plant Extracts co-treated with Resveratrol] results in increased expression of UBA5 mRNA (PMID 23557933)
- Resveratrol affects the reaction [Acetylcysteine results in increased expression of UBA7 protein] (PMID 25649257)
- [Plant Extracts co-treated with Resveratrol] results in increased expression of UBAC1 mRNA (PMID 23557933)
- [Plant Extracts co-treated with Resveratrol] results in decreased expression of UBALD1 mRNA (PMID 23557933)
- [Plant Extracts co-treated with Resveratrol] results in increased expression of UBE2B mRNA (PMID 23557933)
- [Coumestrol co-treated with Resveratrol] results in decreased expression of UBE2H mRNA (PMID 19167446)
- [Coumestrol co-treated with Resveratrol] results in decreased expression of UBE2QL1 mRNA (PMID 19167446)
- [Coumestrol co-treated with Resveratrol] results in increased expression of UBE2T mRNA (PMID 19167446)
- [Plant Extracts co-treated with Resveratrol] results in increased expression of UBE3A mRNA (PMID 23557933)
- [Plant Extracts co-treated with Resveratrol] results in increased expression of UBL4A mRNA (PMID 23557933)
- [Plant Extracts co-treated with Resveratrol] results in decreased expression of UBL4B mRNA (PMID 23557933)
- [Plant Extracts co-treated with Resveratrol] results in decreased expression of UBLCP1 mRNA (PMID 23557933)
- [Plant Extracts co-treated with Resveratrol] results in decreased expression of UBQLN4 mRNA (PMID 23557933)
- [Plant Extracts co-treated with Resveratrol] results in increased expression of UBR1 mRNA (PMID 23557933)
- [Plant Extracts co-treated with Resveratrol] results in increased expression of UBR2 mRNA (PMID 23557933)
- [Plant Extracts co-treated with Resveratrol] results in increased expression of UBXN2B mRNA (PMID 23557933)
- [Plant Extracts co-treated with Resveratrol] results in decreased expression of UBXN4 mRNA (PMID 23557933)
- [Coumestrol co-treated with Resveratrol] results in increased expression of UCK2 mRNA (PMID 19167446)
- [Plant Extracts co-treated with Resveratrol] results in decreased expression of UCMA mRNA (PMID 23557933)
- [Plant Extracts co-treated with Resveratrol] results in decreased expression of UCN mRNA (PMID 23557933)
- [Plant Extracts co-treated with Resveratrol] results in decreased expression of UCN2 mRNA (PMID 23557933)
- [Plant Extracts co-treated with Resveratrol] results in increased expression of UFL1 mRNA (PMID 23557933)
- [Plant Extracts co-treated with Resveratrol] results in increased expression of UFM1 mRNA (PMID 23557933)
- [Plant Extracts co-treated with Resveratrol] results in increased expression of UGGT1 mRNA (PMID 23557933)
- [Plant Extracts co-treated with Resveratrol] results in increased expression of UGGT2 mRNA (PMID 23557933)
- [Plant Extracts co-treated with Resveratrol] results in increased expression of UGP2 mRNA (PMID 23557933)
- UGT1A1 protein results in increased glucuronidation of Resveratrol (PMID 17991766, 23965644)
- UGT1A10 protein affects the glucuronidation of Resveratrol (PMID 23965644)
- UGT1A10 protein results in increased glucuronidation of Resveratrol (PMID 17991766)
- UGT1A3 protein affects the glucuronidation of Resveratrol (PMID 23965644)
- UGT1A7 protein results in increased glucuronidation of Resveratrol (PMID 23965644)
- UGT1A8 protein results in increased glucuronidation of Resveratrol (PMID 23965644)
- UGT1A9 protein results in increased glucuronidation of Resveratrol (PMID 17991766, 23965644)
- [Coumestrol co-treated with Resveratrol] results in increased expression of UGT2B15 mRNA (PMID 19167446)
- [Plant Extracts co-treated with Resveratrol] results in increased expression of UHMK1 mRNA (PMID 23557933)
- [Coumestrol co-treated with Resveratrol] results in increased expression of UHRF1 mRNA (PMID 19167446)
- [Plant Extracts co-treated with Resveratrol] results in increased expression of UHRF2 mRNA (PMID 23557933)
- [Plant Extracts co-treated with Resveratrol] results in decreased expression of ULBP1 mRNA (PMID 23557933)
- Caffeine inhibits the reaction [Resveratrol results in increased expression of ULBP2 protein] (PMID 23445485)
- Caffeine inhibits the reaction [Resveratrol results in increased expression of ULBP3 protein] (PMID 23445485)
- [Plant Extracts co-treated with Resveratrol] results in decreased expression of ULK1 mRNA (PMID 23557933)
- [Plant Extracts co-treated with Resveratrol] results in increased expression of UMPS mRNA (PMID 23557933)
- [Plant Extracts co-treated with Resveratrol] results in decreased expression of UNC13C mRNA (PMID 23557933)
- [Plant Extracts co-treated with Resveratrol] results in increased expression of UNC50 mRNA (PMID 23557933)
- [Plant Extracts co-treated with Resveratrol] results in decreased expression of UNC5A mRNA (PMID 23557933)
- [Plant Extracts co-treated with Resveratrol] results in decreased expression of UNC5D mRNA (PMID 23557933)
- [Coumestrol co-treated with Resveratrol] results in increased expression of UNG mRNA (PMID 19167446)
- [Plant Extracts co-treated with Resveratrol] results in increased expression of UPF2 mRNA (PMID 23557933)
- [Plant Extracts co-treated with Resveratrol] results in increased expression of UPF3B mRNA (PMID 23557933)
- [Plant Extracts co-treated with Resveratrol] results in decreased expression of UPK1A mRNA (PMID 23557933)
- [Plant Extracts co-treated with Resveratrol] results in decreased expression of UPK2 mRNA (PMID 23557933)
- [Plant Extracts co-treated with Resveratrol] results in increased expression of UPP1 mRNA (PMID 23557933)
- [Plant Extracts co-treated with Resveratrol] results in increased expression of UPRT mRNA (PMID 23557933)
- [Plant Extracts co-treated with Resveratrol] results in increased expression of UQCC1 mRNA (PMID 23557933)
- [Lipopolysaccharides co-treated with Resveratrol] results in increased expression of UQCR10 mRNA (PMID 26667767)
- 1H-(1,2,4)oxadiazolo(4,3-a)quinoxalin-1-one inhibits the reaction [Resveratrol results in increased expression of UQCRC1 protein] (PMID 24041027)
- lipopolysaccharide, E coli O55-B5 promotes the reaction [Resveratrol results in increased expression of UQCRC1 protein] (PMID 24041027)
- Resveratrol promotes the reaction [lipopolysaccharide, E coli O55-B5 results in increased expression of UQCRC1 protein] (PMID 24041027)
- tin protoporphyrin IX inhibits the reaction [lipopolysaccharide, E coli O55-B5 promotes the reaction [Resveratrol results in increased expression of UQCRC1 protein]] (PMID 24041027)
- tin protoporphyrin IX inhibits the reaction [Resveratrol promotes the reaction [lipopolysaccharide, E coli O55-B5 results in increased expression of UQCRC1 protein]] (PMID 24041027)
- tin protoporphyrin IX inhibits the reaction [Resveratrol results in increased expression of UQCRC1 protein] (PMID 24041027)
- [Plant Extracts co-treated with Resveratrol] results in increased expression of UQCRC2 mRNA (PMID 23557933)
- [Plant Extracts co-treated with Resveratrol] results in decreased expression of UQCRH mRNA (PMID 23557933)
- [Plant Extracts co-treated with Resveratrol] results in increased expression of UQCRH mRNA (PMID 23557933)
- [Plant Extracts co-treated with Resveratrol] results in increased expression of UROD mRNA (PMID 23557933)
- [Plant Extracts co-treated with Resveratrol] results in decreased expression of USB1 mRNA (PMID 23557933)
- [Plant Extracts co-treated with Resveratrol] results in increased expression of USF1 mRNA (PMID 23557933)
- [Plant Extracts co-treated with Resveratrol] results in decreased expression of USF2 mRNA (PMID 23557933)
- [Plant Extracts co-treated with Resveratrol] results in decreased expression of USH1G mRNA (PMID 23557933)
- [Coumestrol co-treated with Resveratrol] results in increased expression of USP1 mRNA (PMID 19167446)
- [Plant Extracts co-treated with Resveratrol] results in increased expression of USP16 mRNA (PMID 23557933)
- [Plant Extracts co-treated with Resveratrol] results in decreased expression of USP21 mRNA (PMID 23557933)
- [Plant Extracts co-treated with Resveratrol] results in increased expression of USP21 mRNA (PMID 23557933)
- [Plant Extracts co-treated with Resveratrol] results in increased expression of USP24 mRNA (PMID 23557933)
- [Plant Extracts co-treated with Resveratrol] results in increased expression of USP32 mRNA (PMID 23557933)
- [Plant Extracts co-treated with Resveratrol] results in increased expression of USP33 mRNA (PMID 23557933)
- [Plant Extracts co-treated with Resveratrol] results in increased expression of USP37 mRNA (PMID 23557933)
- [Plant Extracts co-treated with Resveratrol] results in increased expression of USP39 mRNA (PMID 23557933)
- [Plant Extracts co-treated with Resveratrol] results in increased expression of USP4 mRNA (PMID 23557933)
- [Plant Extracts co-treated with Resveratrol] results in increased expression of USP47 mRNA (PMID 23557933)
- [Plant Extracts co-treated with Resveratrol] results in increased expression of USP48 mRNA (PMID 23557933)
- [Plant Extracts co-treated with Resveratrol] results in increased expression of USP6 mRNA (PMID 23557933)
- [Plant Extracts co-treated with Resveratrol] results in decreased expression of USP6NL mRNA (PMID 23557933)
- [Plant Extracts co-treated with Resveratrol] results in increased expression of USP7 mRNA (PMID 23557933)
